Organism: Salmonella newport (strain SL254)

Member: Undecaprenyl phosphate-alpha-4-amino-4-deoxy-L-arabinose arabinosyl transferase, gene arnT (SNSL254_A2486), UniProt B4SYX3, EC 2.4.2.43
  4-amino-4-deoxy-alpha-L-arabinopyranosyl di-trans,octa-cis-undecaprenyl phosphate + lipid IVA = lipid IIA + di-trans,octa-cis-undecaprenyl phosphate.
  Location: Cell inner membrane; Multi-pass membrane protein
  Function: Catalyzes the transfer of the L-Ara4N moiety of the glycolipid undecaprenyl phosphate-alpha-L-Ara4N to lipid A. The modified arabinose is attached to lipid A and is required for resistance to polymyxin and cationic antimicrobial peptides.
  Evidence for the pathway: by sequence model

Pathway: 4-amino-4-deoxy-beta-L-arabinose-lipid A biosynthesis (lipopolysaccharide metabolism) in Salmonella newport (strain SL254).
